Pathway figure: Model illustrating balanced root hair tip growth
Paper: Cell wall-associated ROOT HAIR SPECIFIC 10, a proline-rich receptor-like kinase, is a negative modulator of Arabidopsis root hair growth. Youra Hwang, et al. J Exp Bot. 2016 Apr;67(6):2007-2022. PMC4783376, Fig. 9
Possible Homo sapiens genes, matched automatically to the figure's text: TXK, NCF2, BCR, RNASE2, NOX5, DUOX2, CYBA, CYBB, NOX4, DUOX1, NOX1, NCF1, NCF4, RAC1, NOX3

Caption: A model illustrating balanced root hair tip growth. RHE-containing root hair-specific (RHS) genes are under the control of the putative root hair-specific transcription factor (RHF). RHS genes are divided into two subgroups, where RHS + (blue) enhances, but RHS − (red) inhibits root hair elongation. RHS10, a proline-rich RLK, may play a key negative role in root hair elongation by the global control of RNA degradation via RNS2, an RNase. On the other hand, RHS1, a calmodulin-like (CML) protein, may negatively affect root hair elongation through an unknown negative Ca2+signaling pathway. The balanced activities between RHS+ and RHS− will generate a specific root hair size under certain cellular and environmental conditions. Blunt end, negative action; arrow, positive action; solid line, experimentally supported; broken line, hypothetical.
